kurarinone
Homo sapiens, Comparative Toxicogenomics Database, MeSH C411319

Interactions in context:
- IGF1 protein promotes the reaction [kurarinone inhibits the reaction [Hydrogen Peroxide results in increased activity of CASP3 protein]] (PMID 36114797)
- kurarinone inhibits the reaction [Hydrogen Peroxide results in increased activity of CASP3 protein] (PMID 36114797)
- ERCC6 protein affects the susceptibility to kurarinone (PMID 22280988)
- IGF1 protein promotes the reaction [kurarinone inhibits the reaction [Hydrogen Peroxide results in decreased expression of HMOX1 mRNA]] (PMID 36114797)
- kurarinone inhibits the reaction [Hydrogen Peroxide results in decreased expression of HMOX1 mRNA] (PMID 36114797)
- IGF1 protein promotes the reaction [kurarinone inhibits the reaction [Hydrogen Peroxide results in decreased expression of NQO1 mRNA]] (PMID 36114797)
- IGF1 protein promotes the reaction [kurarinone inhibits the reaction [Hydrogen Peroxide results in decreased phosphorylation of PIK3R1 protein]] (PMID 36114797)
- kurarinone inhibits the reaction [Hydrogen Peroxide results in decreased expression of IGF1 protein] (PMID 36114797)
- kurarinone inhibits the reaction [Hydrogen Peroxide results in decreased expression of NQO1 mRNA] (PMID 36114797)
- kurarinone inhibits the reaction [Hydrogen Peroxide results in decreased phosphorylation of PIK3R1 protein] (PMID 36114797)
- XPC protein affects the susceptibility to kurarinone (PMID 22280988)

Effects on cell and tissue processes:
- IGF1 protein promotes the reaction [kurarinone inhibits the reaction [Hydrogen Peroxide results in decreased activation of protein kinase B activity]], in Granulosa Cells, Cell Line, Tumor (PMID 36114797)
- kurarinone inhibits the reaction [Hydrogen Peroxide results in decreased activation of protein kinase B activity], in Granulosa Cells, Cell Line, Tumor (PMID 36114797)
- IGF1 protein promotes the reaction [kurarinone inhibits the reaction [Hydrogen Peroxide results in increased lipid oxidation]], in Granulosa Cells, Cell Line, Tumor (PMID 36114797)
- IGF1 protein promotes the reaction [kurarinone inhibits the reaction [[Hydrogen Peroxide results in increased lipid oxidation] which results in increased abundance of Malondialdehyde]], in Granulosa Cells, Cell Line, Tumor (PMID 36114797)
- kurarinone inhibits the reaction [Hydrogen Peroxide results in increased lipid oxidation], in Granulosa Cells, Cell Line, Tumor (PMID 36114797)
- kurarinone inhibits the reaction [[Hydrogen Peroxide results in increased lipid oxidation] which results in increased abundance of Malondialdehyde], in Granulosa Cells, Cell Line, Tumor (PMID 36114797)
- IGF1 protein promotes the reaction [kurarinone inhibits the reaction [Hydrogen Peroxide results in increased negative regulation of superoxide dismutase activity]], in Granulosa Cells, Cell Line, Tumor (PMID 36114797)
- kurarinone inhibits the reaction [Hydrogen Peroxide results in increased negative regulation of superoxide dismutase activity], in Granulosa Cells, Cell Line, Tumor (PMID 36114797)
- IGF1 protein promotes the reaction [kurarinone inhibits the reaction [Hydrogen Peroxide results in increased positive regulation of apoptotic process]], in Granulosa Cells, Cell Line, Tumor (PMID 36114797)
- kurarinone inhibits the reaction [Hydrogen Peroxide results in increased positive regulation of apoptotic process], in Granulosa Cells, Cell Line, Tumor (PMID 36114797)
- kurarinone inhibits the reaction [Hydrogen Peroxide results in increased positive regulation of cytolysis], in Granulosa Cells, Cell Line, Tumor (PMID 36114797)
- IGF1 protein promotes the reaction [kurarinone inhibits the reaction [Hydrogen Peroxide results in increased positive regulation of reactive oxygen species biosynthetic process]], in Granulosa Cells, Cell Line, Tumor (PMID 36114797)
- kurarinone inhibits the reaction [Hydrogen Peroxide results in increased positive regulation of reactive oxygen species biosynthetic process], in Granulosa Cells, Cell Line, Tumor (PMID 36114797)
